Genes encoding respiratory chain proteins

Organism: Plasmodium falciparum 3D7
Source: Malaria Parasite Metabolic Pathways (MPMP)

Roles in the map and the genes that fill them:
- PF3D7_0915000
- PF3D7_0616800: malate:quinone oxidoreductase, putative
- PF3D7_0306400: FAD-dependent glycerol-3-phosphate dehydrogenase, putative
- PF3D7_0603300: dihydroorotate dehydrogenase
- PF3D7_1034400: flavoprotein subunit of succinate dehydrogenase
- PF3D7_1212800: succinate dehydrogenase [ubiquinone] iron-sulfur subunit, mitochondrial
- PF3D7_1426900: cytochrome b-c1 complex subunit 6, putative
- PF3D7_1439400: cytochrome b-c1 complex subunit Rieske, putative
- PF3D7_1462700: cytochrome c1, heme protein, mitochondrial, putative, CYTC1
- PF3D7_1012300
- PF3D7_0523100
- PF3D7_0933600: cytochrome b-c1 complex subunit 1, putative
- PF3D7_1311700: cytochrome c, putative
- PF3D7_1404100: cytochrome c, putative
- PF3D7_1361700: cytochrome c oxidase subunit 2a, putative
- PF3D7_1430900
- PF3D7_0927800: COX5B cytochrome c oxidase subunit 5B, putative
- PF3D7_0928000: COX6b cytochrome c oxidase subunit 6B, putative
- PF3D7_1465000
- PF3D7_0523300: COX18 cytochrome c oxidase subunit apicox18, putative
- PF3D7_0708700: cytochrome c oxidase subunit 4, putative, Cox4
- PF3D7_0915700: COX30
- PF3D7_1402200: cytochrome c oxidase subunit apicox19, putative, apicox19
- PF3D7_0306500: Cytochrome c oxidase subunit 6C, putative
- PF3D7_1439600: cytochrome c oxidase subunit ndufa4, putative, ndufa4
- PF3D7_1362000: COX24
- PF3D7_1022900: COX13 CDGSH iron-sulfur domain-containing protein, putative
- PF3D7_1339400: COX14 cytochrome c oxidase subunit apicox14, putative
- PF3D7_0217100: ATP synthase subunit alpha, mitochondrial
- PF3D7_1235700: ATP synthase subunit beta, mitochondrial
- PF3D7_1311300: ATP synthase subunit gamma, mitochondrial
- PF3D7_1147700: ATP synthase subunit delta, mitochondrial, putative
- PF3D7_0715500: ATP synthase subunit epsilon, mitochondrial, putative
- PF3D7_1310000: ATP synthase subunit o, mitochondrial, putative
- PF3D7_0705900: ATP synthase subunit C, putative
- PF3D7_1125100: ATP synthase F0 subunit b-like protein
- PF3D7_0107400: ATP synthase-associated protein, putative
- PF3D7_0815400: ATP synthase-associated protein, putative, ATPTG3
- PF3D7_0825400: ATPTG15
- PF3D7_1141200: ATP synthase-associated protein
- PF3D7_0611300: ATP synthase-associated protein, putative, ATPTG2
- PF3D7_0311800: ATP synthase F0 subunit d-like protein, putative
- PF3D7_0719100: ATP synthase F0 subunit a-like protein
- PF3D7_1142800: ATP synthase-associated protein, ATPTG6
- PF3D7_1417900: cleavage and polyadenylation specificity factor subunit 4, putative
- mal_mito_2: COX 1 cytochrome c oxidase subunit I
- mal_mito_3: apocytochrome b (cyb)

Category: Physiology > Mitochondrial functions
